Caption: Stratification of patients through the Nottingham liver disease stratification pathway compared with standard stratification using the BSG guidelines (numbers in brackets ≥15 kPa). ALT, alanine aminotransferase; BSG, British Society of Gastroenterology; TE, transient elastography.
Paper: Development and implementation of a commissioned pathway for the identification and stratification of liver disease in the community. Jane Chalmers, et al. Frontline Gastroenterol. 2020 Mar;11(2):86-92. PMC7025872, F3
Pathway figure: Stratification of patients through the Nottingham liver disease stratification pathway compared with standard stratification using the BSG guidelines (numbers in brackets ≥15 kPa)
